ronoxon
Rattus norvegicus, Comparative Toxicogenomics Database, MeSH C035910

Ronoxon analog results in decreased activity of protein:
- Ache, Bche (PMID 33497710)

Effects on cell and tissue processes:
- ronoxon analog results in decreased carboxylesterase activity, in Serum (PMID 33497710)
- ronoxon analog results in decreased carboxylesterase activity, in Liver (PMID 33497710)
